Organism: Pseudomonas aeruginosa PAO1
Location: Cytoplasmic Membrane
General function: transport, transmembrane transport, dicarboxylic acid transport
Specific function: transporter activity

Protein: C5-dicarboxylate transporter (PA5530)